acyl phosphatidylinositol mannoside tri-mannose (tuberculosis) (cpd15917) in ModelSEED biochemistry

formula C78H144O29P, charge -1, mass 1575.0

BiGG Ac1PIM3

Formed in:
- acyl phosphatidylinositol mannoside di-mannose (tuberculosis) + (E,E,E,E,E,E,E,Z,Z) decaprenyl mannose phosphate <=> acyl phosphatidylinositol mannoside tri-mannose (tuberculosis) + (E,E,E,E,E,E,E,Z,Z) decaprenyl phosphate (rxn10677)
Consumed in:
- acyl phosphatidylinositol mannoside tri-mannose (tuberculosis) + (E,E,E,E,E,E,E,Z,Z) decaprenyl mannose phosphate <=> acyl phosphatidylinositol mannoside tetra-mannose (tuberculosis) + (E,E,E,E,E,E,E,Z,Z) decaprenyl phosphate (rxn10696)